Genome-scale metabolic model of Staphylococcus epidermidis ATCC 12228 (BioModels MODEL2012220002): sep00071
Organism: Staphylococcus epidermidis ATCC 12228
11 reactions and 7 genes.

1. Alcohol dehydrogenase (ethanol) (ALCD2x), EC 1.1.1.1, 1.1.1.71
   Ethanol + NAD+ <=> Acetaldehyde + H+ + NADH  (cytosol)
   Genes: NP_763930.1
   Rhea 25290, 25291; KEGG R00754; MetaNetX MNXR95725, MNXR648

2. Acetaldehyde dehydrogenase (acetylating) (ACALD), EC 1.2.1.10
   Acetaldehyde + CoA + NAD+ <=> Acetyl-CoA + H+ + NADH  (cytosol)
   Genes: NP_764061.1
   Rhea 23288, 23289; KEGG R00228; MetaNetX MNXR95210, MNXR353

3. Acetyl-CoA C-acetyltransferase (ACACT1r), EC 2.3.1.9
   2 Acetyl-CoA <=> Acetoacetyl-CoA + CoA  (cytosol)
   Genes: NP_763901.1 or NP_765939.1
   Rhea 21036, 21037; KEGG R00238; MetaNetX MNXR95194, MNXR341

4. Acetyl-CoA C-acyltransferase (butanoyl-CoA) (r) (ACACT2r), EC 2.3.1.16, 2.3.1.9
   Acetyl-CoA + Butanoyl-CoA <=> 3-Oxohexanoyl-CoA + CoA  (cytosol)
   Genes: NP_763901.1 or NP_765939.1
   Rhea 31111, 31112; KEGG R01177; MetaNetX MNXR95196, MNXR343

5. Acetyl-CoA C-acyltransferase (hexanoyl-CoA) (r) (ACACT3r), EC 2.3.1.9
   Acetyl-CoA + Hexanoyl-CoA (n-C6:0CoA) <=> 3-Oxooctanoyl-CoA + CoA  (cytosol)
   Genes: NP_763901.1
   Rhea 31203, 31204; KEGG R04747; MetaNetX MNXR95197, MNXR344

6. Acetyl-CoA C-acyltransferase (octanoyl-CoA) (r) (ACACT4r), EC 2.3.1.16, 2.3.1.9
   Acetyl-CoA + Octanoyl-CoA (n-C8:0CoA) <=> 3-Oxodecanoyl-CoA + CoA  (cytosol)
   Genes: NP_763901.1
   Rhea 31087, 31088; KEGG R03778; MetaNetX MNXR95198, MNXR345

7. Acetyl-CoA C-acyltransferase (decanoyl-CoA) (r) (ACACT5r), EC 2.3.1.9
   Acetyl-CoA + Decanoyl-CoA (n-C10:0CoA) <=> 3-Oxododecanoyl-CoA + CoA  (cytosol)
   Genes: NP_763901.1
   Rhea 31183, 31184; KEGG R04742; MetaNetX MNXR95199, MNXR346

8. Acetyl-CoA C-acyltransferase (dodecanoyl-CoA) (r) (ACACT6r), EC 2.3.1.16, 2.3.1.9
   Acetyl-CoA + Dodecanoyl-CoA (n-C12:0CoA) <=> 3-Oxotetradecanoyl-CoA + CoA  (cytosol)
   Genes: NP_763901.1
   Rhea 31091, 31092; KEGG R03858; MetaNetX MNXR95201, MNXR347

9. Acetyl-CoA C-acyltransferase (tetradecanoyl-CoA) (r) (ACACT7r), EC 2.3.1.155, 2.3.1.16, 2.3.1.9
   Acetyl-CoA + Tetradecanoyl-CoA (n-C14:0CoA) <=> 3-Oxohexadecanoyl-CoA + CoA  (cytosol)
   Genes: NP_763901.1
   Rhea 18161, 18162; KEGG R03991; MetaNetX MNXR95203, MNXR348

10. Aldehyde dehydrogenase (acetaldehyde, NAD) (ALDD2x), EC 1.2.1.3, 1.2.1.5
   Acetaldehyde + H2O + NAD+ => Acetate + 2 H+ + NADH  (cytosol)
   Genes: NP_765158.1 and NP_765626.1
   Rhea 25294, 25295; KEGG R00710; MetaNetX MNXR95749, MNXR657

11. Succinate-semialdehyde dehydrogenase (NADP) (SSALy), EC 1.2.1.16, 1.2.1.79
   H2O + NADP+ + Succinic semialdehyde => 2 H+ + NADPH + Succinate  (cytosol)
   Genes: NP_765275.1
   Rhea 13213, 13214; KEGG R00714; MetaNetX MNXR104541, MNXR4910